NNK1
Saccharomyces cerevisiae, iPTMnet

Note: the organism is that of the substrates

Substrates (phosphorylation sites) (2):
- ENB1 (Enb1p): S16 (PhosphoGRID); PMID 21177495
- VTC5 (Vtc5p): S324 (PhosphoGRID); S327 (PhosphoGRID); PMID 19779198, 21177495, 17330950, 18407956, 19795423, 19823750, 20702584
